Organism: Homo sapiens

Regulation collected from pathway and interaction resources:
CEBPA (CCAAT/enhancer-binding protein alpha) activates [this gene product] [SPIKE; PMID 18786141]
ELAVL1 (ELAV-like protein 1) activates [this gene product] [SPIKE; PMID 16135804]
SP1 (Transcription factor Sp1) activates [this gene product] [SPIKE; PMID 18786141]
SRC (Proto-oncogene tyrosine-protein kinase Src) activates [this gene product] [PhosphoSite, SIGNOR, Sparser; PMID 29723216]
Signalling regulators without a cited paper, each activates [this gene product]: IRF8, SPI1, ZBTB17 [Wang]
ATF3 (Cyclic AMP-dependent transcription factor ATF-3) induces transcription of [this gene product] [ExTRI, NTNU.Curated; PMID 21300803, 23187734]
E2F1 (Transcription factor E2F1) induces transcription of [this gene product] [ExTRI, NTNU.Curated; PMID 21453717]
HIF1A (Hypoxia-inducible factor 1-alpha) induces transcription of [this gene product] [GEREDB, TFe, DoRothEA confidence A; PMID 17606764]
Phosphorylation at Tyr15 by SRC [PhosphoSite, SIGNOR, Sparser; PMID 29723216]

Intercellular roles and location: cell surface, intracellular, receptor, transmembrane, transporter

Target: SLC11A1
Identifier: P49279
Protein name: Natural resistance-associated macrophage protein 1